Caption: Mechanism of action of ponatinib in treating chronic myeloid leukemia (CML). Ponatinib effectively binds to the BCR-ABL1 protein, including the T315I mutant form, while other tyrosine kinase inhibitors are ineffective. Ponatinib occupies the ATP-binding site of BCR-ABL1, preventing ATP from binding and thus inhibiting the protein’s kinase activity. This blockade disrupts the signaling pathway that leads to CML, effectively halting the progression of the disease
Paper: Ponatinib: A Review of the History of Medicinal Chemistry behind Its Development. Mayara Nascimento, et al. Pharmaceuticals (Basel). 2024 Oct;17(10). PMC11510555, F1
Pathway figure: Action of ponatinib in treating chronic myeloid leukemia (CML)
